Alas2: innate immunity interactions
Curated in InnateDB. Organism: Mus musculus.

Alas2 interacts with Nfe2 (physical association; Alas2 dna). chromatin immunoprecipitation assays, erythroid progenitor cell, erythroleukemia cell line, PMID 19966288